Heme O biosynthesis in Archaeoglobus fulgidus (strain ATCC 49558 / DSM 4304 / JCM 9628 / NBRC 100126 / VC-16)

Class: Porphyrin-containing compound metabolism

Sub-pathway: heme O from protoheme
Step 1 of 1: Protoheme IX farnesyltransferase, gene ctaB (AF_2036), UniProt O28243, EC 2.5.1.141
  heme b + (2E,6E)-farnesyl diphosphate + H2O = Fe(II)-heme o + diphosphate [RHEA:28070]
  Location: Cell membrane; Multi-pass membrane protein
  Evidence for the pathway: by sequence model
